MNXR148701: L-2-aminoadipate-6-semialdehyde:NADP+ 6-oxidoreductase

Reaction: (S)-2-amino-6-oxohexanoate (MNXM1364547) + Holo-Lys2 (MNXM163411) + NADP(+) (MNXM5) = alpha-Aminoadipoyl-S-acyl enzyme (MNXM5612) + NADPH (MNXM738702)
Not balanced or not checked.
Compounds:
- (S)-2-amino-6-oxohexanoate (MNXM1364547; chebi:58321), C6H11NO3, charge 0, SMILES [NH3+][C@@H](CCCC=O)C(=O)[O-]
- Holo-Lys2 (MNXM163411; chebi:5743), H4S*, charge 0, SMILES [H]S[*]([H])([H])[H]
- NADP(+) (MNXM5; chebi:58349), C21H25N7O17P3, charge -3, SMILES NC(=O)C1=CC=C[N+]([C@@H]2O[C@H](COP(=O)([O-])OP(=O)([O-])OC[C@H]3O[C@@H](N4C=NC5=C4N=CN=C5N)[C@H](OP(=O)([O-])[O-])[C@@H]3O)[C@@H](O)[C@H]2O)=C1
- alpha-Aminoadipoyl-S-acyl enzyme (MNXM5612; chebi:10211), C6H10NO3S*, charge 0, SMILES [*]SC(=O)CCC[C@H](N)C(=O)O
- NADPH (MNXM738702; chebi:57783), C21H26N7O17P3, charge -4, SMILES NC(=O)C1=CN([C@@H]2O[C@H](COP(=O)([O-])OP(=O)([O-])OC[C@H]3O[C@@H](N4C=NC5=C4N=CN=C5N)[C@H](OP(=O)([O-])[O-])[C@@H]3O)[C@@H](O)[C@H]2O)C=CC1
EC numbers: 1.2.1.31 (L-aminoadipate-semialdehyde dehydrogenase); 1.2.1.95 (L-2-aminoadipate reductase)

The same reaction in each source database:
- KEGG R04390 (L-2-aminoadipate-6-semialdehyde:NADP+ 6-oxidoreductase): alpha-Aminoadipoyl-S-acyl enzyme + NADPH + H+ <=> L-2-Aminoadipate 6-semialdehyde + Holo-Lys2 + NADP+
- ModelSEED rxn06675 (L-2-Aminoadipate-6-semialdehyde:NAD(P)+ 6-oxidoreductase; R04390): NADPH + H+ + Aminoadip.-S = NADP + 2-Aminoadipate 6-semialdehyde + Holo-Lys2
- ModelSEED rxn39461 (L-2-Aminoadipate-6-semialdehyde:NAD(P)+ 6-oxidoreductase): NADPH + H+ + Aminoadip.-S = NADP + Allysine + Holo-Lys2
